Atrazine
Drosophila melanogaster, Comparative Toxicogenomics Database, MeSH D001280

Atrazine results in increased expression of mRNA:
- AttA, Cyp304a1, Cyp4e3, Cyp6a2, Cyp6d5, Cyp6g1, Cyp6w1, GstD10 (PMID 16876710)
- Glut1, Ilp2, Ilp5, InR, PCB (PMID 31319158)

Atrazine results in decreased expression of mRNA:
- alphaTub84D, AttA, Cyp12a4, Est-6, ftz-f1, Yp1, Yp2, Yp3 (PMID 16876710)
- Mlh1 (PMID 30877919)

Atrazine results in decreased phosphorylation of protein:
- Akt, foxo (PMID 31319158)

Atrazine results in increased cleavage of protein:
- Decay (PMID 30877919)

Atrazine results in increased expression of protein:
- Glut1 (PMID 31319158)

Atrazine results in decreased expression of protein:
- grk (PMID 30877919)

Interactions in context:
- SOD2 inhibits the reaction [Atrazine results in decreased phosphorylation of AKT protein] (PMID 31319158)

Effects on cell and tissue processes:
- Atrazine results in increased apoptotic process, in Ovary (PMID 30877919)
- Atrazine results in increased cellular response to DNA damage stimulus, in Ovary (PMID 30877919)
- MLH1 protein affects the reaction [Atrazine results in increased cellular response to DNA damage stimulus], in Ovary (PMID 30877919)
- Atrazine affects embryo development ending in birth or egg hatching, in Embryo, Nonmammalian (PMID 30877919)
- MLH1 protein affects the reaction [Atrazine affects embryo development ending in birth or egg hatching], in Embryo, Nonmammalian (PMID 30877919)
- [Atrazine affects fatty acid homeostasis] which results in increased abundance of Fatty Acids, Nonesterified (PMID 31319158)
- SOD2 inhibits the reaction [[Atrazine affects fatty acid homeostasis] which results in increased abundance of Fatty Acids, Nonesterified] (PMID 31319158)
- Atrazine results in decreased female gonad development, in Ovary (PMID 30877919)
- MLH1 protein affects the reaction [Atrazine results in decreased female gonad development], in Ovary (PMID 30877919)
- [Atrazine affects glucose homeostasis] which results in increased abundance of Glucose (PMID 31319158)
- [Atrazine affects glucose homeostasis] which results in increased abundance of Glucose, in Hemolymph (PMID 31319158)
- SOD2 inhibits the reaction [[Atrazine affects glucose homeostasis] which results in increased abundance of Glucose] (PMID 31319158)
- Atrazine results in decreased hatching, in Ovum (PMID 30877919)
- MLH1 protein affects the reaction [Atrazine results in decreased hatching], in Ovum (PMID 30877919)
- [Atrazine affects hydrogen peroxide metabolic process] which results in increased abundance of Hydrogen Peroxide (PMID 31319158)
- SOD2 inhibits the reaction [[Atrazine affects hydrogen peroxide metabolic process] which results in increased abundance of Hydrogen Peroxide] (PMID 31319158)
- Atrazine affects multicellular organismal reproductive process, in Embryo, Nonmammalian (PMID 30877919)
- MLH1 protein affects the reaction [Atrazine affects multicellular organismal reproductive process], in Embryo, Nonmammalian (PMID 30877919)
- Atrazine results in decreased oocyte development, in Ovary (PMID 30877919)
- MLH1 protein affects the reaction [Atrazine results in decreased oocyte development], in Ovary (PMID 30877919)
- Atrazine results in increased positive regulation of catalase activity (PMID 31319158)
- [Atrazine results in increased positive regulation of superoxide anion generation] which results in increased abundance of 2-hydroxyethidium (PMID 31319158)
- SOD2 inhibits the reaction [[Atrazine results in increased positive regulation of superoxide anion generation] which results in increased abundance of 2-hydroxyethidium] (PMID 31319158)
- Atrazine results in increased positive regulation of superoxide dismutase activity (PMID 31319158)
- Atrazine results in increased protein oxidation, in Ovary (PMID 30877919)
- Atrazine results in decreased synaptonemal complex assembly, in Ovary (PMID 30877919)
- MLH1 protein affects the reaction [Atrazine results in decreased synaptonemal complex assembly], in Ovary (PMID 30877919)
- [Atrazine affects trehalose metabolic process] which results in increased abundance of Trehalose (PMID 31319158)
- [Atrazine affects triglyceride homeostasis] which results in increased abundance of Triglycerides (PMID 31319158)
- SOD2 inhibits the reaction [[Atrazine affects triglyceride homeostasis] which results in increased abundance of Triglycerides] (PMID 31319158)
